Pathway: L-methionine biosynthesis via de novo pathway
Organism: Mesorhizobium japonicum (strain LMG 29417 / CECT 9101 / MAFF 303099) (Mesorhizobium loti (strain MAFF 303099))

Class: Amino-acid biosynthesis

Sub-pathway: L-methionine from L-homocysteine (MetE route)
Step 1 of 1: 5-methyltetrahydropteroyltriglutamate--homocysteine methyltransferase, gene metE (mll6123), UniProt Q98A73, EC 2.1.1.14
  5-methyltetrahydropteroyltri-L-glutamate + L-homocysteine = tetrahydropteroyltri-L-glutamate + L-methionine [RHEA:21196]
  Cofactors: Zn(2+)
  Evidence for the pathway: by sequence model

Sub-pathway: O-acetyl-L-homoserine from L-homoserine
Step 1 of 1: Homoserine O-acetyltransferase, gene metXA (mlr3538), UniProt Q98G09, EC 2.3.1.31
  L-homoserine + acetyl-CoA = O-acetyl-L-homoserine + CoA [RHEA:13701]
  Location: Cytoplasm
  Evidence for the pathway: by sequence model
